Pathway: lipopolysaccharide biosynthesis
Organism: Vibrio cholerae serotype O1 (strain M66-2)

Class: Bacterial outer membrane biogenesis

Member: 2-dehydro-3-deoxyphosphooctonate aldolase, gene kdsA (VCM66_2098), UniProt C3LPI0, EC 2.5.1.55
  D-arabinose 5-phosphate + phosphoenolpyruvate + H2O = 3-deoxy-alpha-D-manno-2-octulosonate-8-phosphate + phosphate [RHEA:14053]
  Location: Cytoplasm
  Evidence for the pathway: by sequence model
Member: 3-deoxy-manno-octulosonate cytidylyltransferase, gene kdsB (VCM66_1799), UniProt C3LNH9, EC 2.7.7.38
  3-deoxy-alpha-D-manno-oct-2-ulosonate + CTP = CMP-3-deoxy-beta-D-manno-octulosonate + diphosphate [RHEA:23448]
  Location: Cytoplasm
  Evidence for the pathway: by sequence model
